Left side:
- dibenzothiophene: CHEBI:23681; formula C12H8S, charge 0; SMILES c1ccc2c(c1)sc1ccccc12
- FMNH2 [FMNH2(2−)]: CHEBI:57618; formula C17H21N4O9P, charge -2; SMILES Cc1cc2c(cc1C)N(C[C@H](O)[C@H](O)[C@H](O)COP(=O)([O-])[O-])c1[nH]c(=O)[nH]c(=O)c1N2
- O2 [dioxygen]: CHEBI:15379; formula O2, charge 0; SMILES O=O
Right side:
- dibenzothiophene 5-oxide: CHEBI:23683; formula C12H8OS, charge 0; SMILES O=S1c2ccccc2-c2ccccc21
- FMN [FMN(3−)]: CHEBI:58210; formula C17H18N4O9P, charge -3; SMILES Cc1cc2nc3c(=O)[n-]c(=O)nc-3n(C[C@H](O)[C@H](O)[C@H](O)COP(=O)([O-])[O-])c2cc1C
- H2O [water]: CHEBI:15377; formula H2O, charge 0; SMILES O
- H(+) [hydron]: CHEBI:15378; formula H, charge 1; SMILES [H+]
Reaction SMILES (left to right): C1=CC2=C(C=C1)C1=C\C=C/C=C\1S2.CC1=C(C)C=C2C(=C1)NC1=C(NC(=O)NC1=O)N2C[C@H](O)[C@H](O)[C@H](O)COP(=O)([O-])[O-].O=O>>O=S1C2=CC=CC=C2C2=CC=CC=C21.CC1=C(C)C=C2C(=C1)/N=C1/C(=O)[N-]C(=O)N=C1N2C[C@H](O)[C@H](O)[C@H](O)COP(=O)([O-])[O-].[H]O[H].[H+]
Status: approved, chemically balanced.

Enzymes curated in Swiss-Prot (5 proteins, 4 organisms):
- Rhodococcus qingshengii: dszC, Dibenzothiophene monooxygenase (P54998; experimental; PMID:8824615, PMID:9634856)
- Mycolicibacterium goodii (Mycobacterium goodii): dszC, Dibenzothiophene monooxygenase (B2CML6; curator inference; PMID:19144512)
- Rhodococcus erythropolis (Arthrobacter picolinophilus): dszC, Dibenzothiophene monooxygenase (A0A0C6DRW4; curator inference); dszC, Dibenzothiophene monooxygenase (Q0ZIH5; curator inference; PMID:24975806)
- Rhodococcus erythropolis (strain XP): dszC, Dibenzothiophene monooxygenase (Q6WNP1; curator inference; PMID:24470304)

Literature: PMID:24470304, PMID:25627402, PMID:9634856

These participants make up RHEA:49076: dibenzothiophene + FMNH2 + O2 = dibenzothiophene 5-oxide + FMN + H2O + H(+)
Gene Ontology function: GO:0018640 dibenzothiophene monooxygenase activity
Cross-references: MetaCyc RXN-621; KEGG R11161
Comment: RHEA:49076 part of RHEA:49072
